MNXR137569: PPM-mycolate-synthase

Reaction: trans-cyclopropane-keto-meroacid-1-mycolate-ppm (MNXM13100) + H2O (WATER) = Polyprenyl-mannose (MNXM2417) + trans-cyclopropane-keto-meroacid-1-mycolate (MNXM9163)
Not balanced or not checked.

The same reaction in each source database:
- ModelSEED rxn13528 (PPM-mycolate-synthase; PPMMS8): H+ + Polyprenyl-mannose + trans-cyclopropane-keto-meroacid-1-mycolate = H2O + trans-cyclopropane-keto-meroacid-1-mycolate-ppm
